Iron-sulfur cluster biosynthesis in Yersinia pseudotuberculosis serotype O:3 (strain YPIII)

Class: Cofactor biosynthesis

Member: Cysteine desulfuration protein SufE, gene sufE (YPK_1852), UniProt B1JJ49
  Location: Cytoplasm
  Function: Participates in cysteine desulfuration mediated by SufS. Cysteine desulfuration mobilizes sulfur from L-cysteine to yield L-alanine and constitutes an essential step in sulfur metabolism for biosynthesis of a variety of sulfur-containing biomolecules. Functions as a sulfur acceptor for SufS, by mediating the direct transfer of the sulfur atom from the S-sulfanylcysteine of SufS, an intermediate product of cysteine desulfuration process.
  Evidence for the pathway: by sequence model
Member: Cysteine desulfurase, gene sufS (YPK_1851), UniProt B1JJ48, EC 2.8.1.7, 4.4.1.16
  (sulfur carrier)-H + L-cysteine = (sulfur carrier)-SH + L-alanine [RHEA:43892]
  L-selenocysteine + AH2 = hydrogenselenide + L-alanine + A + H(+) [RHEA:11632]
  Cofactors: pyridoxal 5'-phosphate
  Location: Cytoplasm
  Function: Cysteine desulfurases mobilize the sulfur from L-cysteine to yield L-alanine, an essential step in sulfur metabolism for biosynthesis of a variety of sulfur-containing biomolecules. Component of the suf operon, which is activated and required under specific conditions such as oxidative stress and iron limitation. Acts as a potent selenocysteine lyase in vitro, that mobilizes selenium from L-selenocysteine. Selenocysteine lyase activity is however unsure in vivo.
  Evidence for the pathway: by sequence model
